A KEGG organism pathway
Organism: Homo sapiens (human) (Eukaryotes > Animals > Mammals > Primates)

## Reactions
- Malonyl-[acp] methyl ester => 3-Ketoglutaryl-[acp] methyl ester. Malonyl-[acp] methyl ester + Malonyl-[acyl-carrier protein] <=> 3-Ketoglutaryl-[acp] methyl ester + CO2 + Acyl-carrier protein (R10115, EC 2.3.1.179). Catalysed by 3-oxoacyl-[acyl-carrier-protein] synthase II: OXSM (54995).
- Glutaryl-[acp] methyl ester => 3-Ketopimeloyl-[acp] methyl ester. Glutaryl-[acp] methyl ester + Malonyl-[acyl-carrier protein] <=> 3-Ketopimeloyl-[acp] methyl ester + CO2 + Acyl-carrier protein (R10119, EC 2.3.1.179). Catalysed by 3-oxoacyl-[acyl-carrier-protein] synthase II: OXSM.
- Biotin => Biotinyl-5'-AMP. ATP + Biotin <=> Diphosphate + Biotinyl-5'-AMP (R01074, EC 6.3.4.10, 6.3.4.11, 6.3.4.15, 6.3.4.9). Catalysed by biotin---protein ligase: HLCS (3141).
- Biotinyl-5'-AMP => Holo-[carboxylase]. Biotinyl-5'-AMP + Apo-[carboxylase] <=> AMP + Holo-[carboxylase] (R05145, EC 6.3.4.10, 6.3.4.11, 6.3.4.15, 6.3.4.9). Catalysed by biotin---protein ligase: HLCS.
- Biocytin => L-Lysine + Biotin. Biocytin + H2O <=> Biotin + L-Lysine (R01077, EC 3.5.1.12). Catalysed by biotinidase: BTD (686).

## Compounds on the reference map, across all species
L-Lysine; Urea; Biotin; 7,8-Diaminononanoate; Pimeloyl-CoA; 8-Amino-7-oxononanoate; Malonyl-[acyl-carrier protein]; Biotinyl-CoA; Dethiobiotin; Pimelate; Biocytin; Biotinyl-5'-AMP; Holo-[carboxylase]; Malonyl-[acp] methyl ester; Pimeloyl-[acyl-carrier protein]; Pimeloyl-[acyl-carrier protein] methyl ester; 3-Ketoglutaryl-[acp] methyl ester; 3-Hydroxyglutaryl-[acp] methyl ester; Enoylglutaryl-[acp] methyl ester; Glutaryl-[acp] methyl ester; 3-Ketopimeloyl-[acp] methyl ester; 3-Hydroxypimeloyl-[acp] methyl ester; Enoylpimeloyl-[acp] methyl ester; Bisnorbiotin; Tetranorbiotin; Biotin sulfoxide; Biotin sulfone; Long-chain acyl-[acyl-carrier protein]; 8-Amino-7-(carboxyamino)nonanoate

This pathway is Biotin metabolism - Homo sapiens (human).
KEGG pathway hsa00780
Class: Metabolism > Metabolism of cofactors and vitamins

Biotin (vitamin H or vitamin B7) is the essential cofactor of biotin-dependent carboxylases, such as pyruvate carboxylase and acetyl-CoA carboxylase. Mammals cannot synthesize biotin, while in bacteria, fungi, and plants it is synthesized from pimelate thioester through different pathways. In E. coli and many organisms, pimelate thioester is derived from malonyl-ACP. The pathway starts with the methylation to malonyl-ACP methyl ester, followed by the fatty acid chain elongation cycle to form pimeloyl-ACP methyl ester, which is then demethylated to form pimeloyl-ACP. Pimeloyl-ACP is converted to biotin through the final four steps in the biotin bicyclic ring assembly, which are conserved among biotin-producing organisms. In B. subtilis, biotin is derived from pimeloyl-ACP formed by oxidative cleavage of long-chain acyl-ACPs. Some bacteria synthesize biotin from pimeloyl-CoA derived from pimelate. Biotin is covalently attached to biotin-dependent carboxylase by biotin protein ligase, also known as holocarboxylase synthase in mammals, to form an active holocarboxylase. After degradation of the biotinylated carboxylase into biocytin, it is further degraded by biotinidase to release free biotin, which is recycled in holocarboxylase synthesis. Biotin is catabolized by beta-oxidation of the valeric acid side chain or oxidation of sulfur in the heterocyclic ring.

## Related pathways
- Fatty acid biosynthesis; Lysine degradation

## References
- Lin S and Cronan JE. Closing in on complete pathways of biotin biosynthesis. Mol Biosyst 7:1811-21 (2011) doi:10.1039/c1mb05022b
- Lin S and Cronan JE. The BioC O-methyltransferase catalyzes methyl esterification of malonyl-acyl carrier protein, an essential step in biotin synthesis. J Biol Chem 287:37010-20 (2012) doi:10.1074/jbc.M112.410290
- Lin S et al. Biotin synthesis begins by hijacking the fatty acid synthetic pathway. Nat Chem Biol 6:682-8 (2010) doi:10.1038/nchembio.420
- Cronan JE and Lin S. Synthesis of the alpha,omega-dicarboxylic acid precursor of biotin by the canonical fatty acid biosynthetic pathway. Curr Opin Chem Biol 15:407-13 (2011) doi:10.1016/j.cbpa.2011.03.001
- Stok JE and De Voss J. Expression, purification, and characterization of BioI: a carbon-carbon bond cleaving cytochrome P450 involved in biotin biosynthesis in Bacillus subtilis. Arch Biochem Biophys 384:351-60 (2000) doi:10.1006/abbi.2000.2067
- Cryle MJ and Schlichting I. Structural insights from a P450 Carrier Protein complex reveal how specificity is achieved in the P450(BioI) ACP complex. Proc Natl Acad Sci U S A 105:15696-701 (2008) doi:10.1073/pnas.0805983105
- Bower S et al. Cloning, sequencing, and characterization of the Bacillus subtilis biotin biosynthetic operon. J Bacteriol 178:4122-30 (1996) PMID:8763940
- Ploux O et al. Investigation of the first step of biotin biosynthesis in Bacillus sphaericus. Purification and characterization of the pimeloyl-CoA synthase, and uptake of pimelate. Biochem J 287 ( Pt 3):685-90 (1992) PMID:1445232
- Rodionov DA et al. Conservation of the biotin regulon and the BirA regulatory signal in Eubacteria and Archaea. Genome Res 12:1507-16 (2002) doi:10.1101/gr.314502
- Sullivan JT et al. The bio operon on the acquired symbiosis island of Mesorhizobium sp. strain R7A includes a novel gene involved in pimeloyl-CoA synthesis. Microbiology 147:1315-22 (2001) doi:10.1099/00221287-147-5-1315
- Entcheva P et al. Functional analysis of Sinorhizobium meliloti genes involved in biotin synthesis and transport. Appl Environ Microbiol 68:2843-8 (2002) doi:10.1128/AEM.68.6.2843-2848.2002
- Zempleni J et al. Biotin. Biofactors 35:36-46 (2009) doi:10.1002/biof.8
- Zempleni J et al. Identification of biotin sulfone, bisnorbiotin methyl ketone, and tetranorbiotin-l-sulfoxide in human urine. Am J Clin Nutr 65:508-11 (1997) PMID:9022537
- Iwahara S et al. Bacterial degradation of biotin. 3. Metabolism of 14C-carbonyl-labeled biotin. J Biol Chem 244:1393-8 (1969) PMID:5775781
- Pierson DE and Campbell A. Cloning and nucleotide sequence of bisC, the structural gene for biotin sulfoxide reductase in Escherichia coli. J Bacteriol 172:2194-8 (1990) PMID:2180922
- Ezraty B et al. Methionine sulfoxide reduction and assimilation in Escherichia coli: new role for the biotin sulfoxide reductase BisC. J Bacteriol 187:231-7 (2005) doi:10.1128/JB.187.1.231-237.2005
- del Campillo-Campbell A et al. Enzymic reduction of d-biotin d-sulfoxide to d-biotin. Methods Enzymol 62:379-85 (1979) PMID:374979
- Pollock VV and Barber MJ. Biotin sulfoxide reductase. Heterologous expression and characterization of a functional molybdopterin guanine dinucleotide-containing enzyme. J Biol Chem 272:3355-62 (1997) PMID:9013576
- Nelson KJ and Rajagopalan KV. Studies on the interaction of NADPH with Rhodobacter sphaeroides biotin sulfoxide reductase. Biochemistry 43:11226-37 (2004) doi:10.1021/bi0490845
- Pinon V et al. Biotin synthesis in plants. The first committed step of the pathway is catalyzed by a cytosolic 7-keto-8-aminopelargonic acid synthase. Plant Physiol 139:1666-76 (2005) doi:10.1104/pp.105.070144
